gluconeogenesis I

Organisms with evidence: Arabidopsis thaliana col, Brassica napus, Cucumis sativus, Escherichia coli K-12 substr. MG1655, Glycine max, Hordeum vulgare, Nicotiana tabacum, Oryza sativa, Pisum sativum, Ricinus communis, Solanum lycopersicum, Solanum tuberosum, Vicia faba, Zea mays
Source: MetaCyc

Identifier: GLUCONEO-PWY
Pathway class: Gluconeogenesis
Linked pathways: (S)-malate -> acetyl-CoA + H2O + glyoxylate => H+ + (S)-malate + coenzyme A
Expected taxonomic range: Fungi; Viridiplantae; Archaea; Bacteria
References: PMID 5335797, 20439709, 11815613, 9168612, 15803666, 16109965

Summary:
Gluconeogenesis is the generation of glucose from non-sugar carbon substrates such as pyruvate, (S)-lactate, glycerol, and glucogenic amino acids (primarily L-alanine and L-glutamine). The process is essentially the reversal of the glycolysis pathway. However, two glycolytic enzymes catalyze irreversible reactions. In order to enable the pathway to flow in the direction of glucose production, these reactions are catalyzed by other enzymes (EC 3.1.3.11, fructose-bisphosphatase and EC 2.7.9.2, pyruvate, water dikinase) in the opposite direction.

Enzymes of the gluconeogenic pathway are widely distributed in archaea, bacteria, fungi, plants and animals, and are often considered to be central to the origins of metabolism [PMID 15803666]. Note that this pathway describes gluconeogenesis in plants and microorganisms, the mammalian pathway is described at gluconeogenesis III.

Bacteria use gluconeogenesis to synthesize glucose from non-sugar C2 or C3 compounds or the intermediates of the tricarboxylic acid (TCA) cycle when there sufficient amounts of hexose are not available to them [PMID 9168612, 11815613, 16109965, 20439709].

In photosynthetic organisms, the product of photosynthetic carbon fixation (D-glyceraldehyde 3-phosphate) is transported from the chloroplast into the cytoplasm, where it is transformed to hexose phosphate via gluconeogenesis. In plants, these hexose phosphates are used to synthesize sucrose, as documented in sucrose biosynthesis III [Sung88].

Reactions in order:
1. (S)-malate + NAD+ <=> oxaloacetate + NADH + H+ (EC 1.1.1.37; MALATE-DEH-RXN)
   enzyme: malate dehydrogenase [Arabidopsis thaliana], encoded by AT5G09660 (At5g09660), AT1G53240 (At1g53240), AT2G22780 (At2g22780)
   enzyme: malate dehydrogenase (NAD-linked) [Methylobacterium extorquens], encoded by mdh (MexAM1_META1p1537)
   enzyme: malate dehydrogenase (NAD) [Arabidopsis thaliana], encoded by At3G47520 (At3g47520); located in chloroplast
   enzyme: malate dehydrogenase (NAD) [Medicago sativa], encoded by cMDH (O48905); located in cytosol
   enzyme: malate dehydrogenase [Sus scrofa], encoded by MDH1 (P11708)
   enzyme: malate dehydrogenase [Mytilus trossulus], encoded by cmdh (Q3S893)
   enzyme: malate dehydrogenase [Mycobacterium tuberculosis], encoded by mdh (Rv1240)
   enzyme: malate dehydrogenase [Homo sapiens], encoded by MDH1 (P40925)
   enzyme: malate dehydrogenase (NAD), gene not recorded
   enzyme: malate dehydrogenase [Triticum aestivum], encoded by cyMDH (A3KLL4); located in cytosol
   enzyme: malate dehydrogenase [Escherichia coli], encoded by mdh (b3236); located in membrane, cytosol
   enzyme: malate dehydrogenase, gene not recorded
   enzyme: malate dehydrogenase [Homo sapiens], encoded by MDH2 (P40926); located in mitochondrial lumen
2. oxaloacetate + ATP <=> CO2 + phosphoenolpyruvate + ADP (EC 4.1.1.49; PEPCARBOXYKIN-RXN)
   enzyme: phosphoenolpyruvate carboxykinase (ATP) [Megathyrsus maximus], encoded by PEPCK (Q7XAU8)
   enzyme: phosphoenolpyruvate carboxykinase (ATP) [Arabidopsis thaliana], encoded by PCK1 (At4g37870); located in cytosol
   enzyme: phosphoenolpyruvate carboxykinase (ATP) [Escherichia coli], encoded by pck (b3403); cofactors: Mg2+; activated by Ca2+; inhibited by phosphoenolpyruvate, ATP; located in cytosol
3. (S)-malate + NAD+ => pyruvate + CO2 + NADH (EC 1.1.1.38; 1.1.1.39-RXN)
   enzyme: malic enzyme (NAD), gene not recorded; cofactors: Mn2+; activated by acetyl-CoA, coenzyme A
   enzyme: NAD+-dependent malate dehydrogenase [Ascaris suum], encoded by M81055 (P27443); cofactors: Mn2+, Mg2+; activated by fumarate, oxalate; inhibited by Cd2+, diethylpyrocarbonate, diacetyl, 4,4'-dithiodipyridine, N-ethylmaleimide, 5,5'-dithio-bis-2-nitrobenzoate, oxalate
   enzyme: malate dehydrogenase, NAD-requiring [Escherichia coli], encoded by maeA (b1479); cofactors: Mn2+; activated by L-aspartate (allosteric); inhibited by coenzyme A (allosteric), NAD+ (uncompetitive), ATP, (S)-malate (uncompetitive), oxaloacetate, acetyl-CoA (allosteric); located in cytosol
   enzyme: malic enzyme (NAD), gene not recorded
   enzyme: malate dehydrogenase [Saccharomyces cerevisiae], encoded by MAE1 (YKL029C)
   enzyme: malate dehydrogenase (oxaloacetate-decarboxylating) [Lactobacillus casei], encoded by maeE
4. (S)-malate + NADP+ => pyruvate + CO2 + NADPH (EC 1.1.1.40; MALIC-NADP-RXN)
   enzyme: malate dehydrogenase (oxaloacetate-decarboxylating) (NADP+), gene not recorded (protein NADP malic enzyme)
   enzyme: malate dehydrogenase [Escherichia coli], encoded by maeB (b2463); cofactors: Mg2+, Mn2+; activated by acetyl phosphate, ammonium, β-D-glucose 6-phosphate, L-glutamate, L-aspartate, K+; inhibited by cyclic-AMP (allosteric), NADP+, acetyl-CoA (allosteric), fumarate, Zn2+, oxaloacetate (allosteric), NADH (allosteric)
   enzyme: malate dehydrogenase [Zea mays], encoded by me1; located in chloroplast
5. H2O + pyruvate + ATP <=> 2 H+ + phosphate + phosphoenolpyruvate + AMP (EC 2.7.9.2; PEPSYNTH-RXN)
   enzyme: phosphoenolpyruvate synthetase [Escherichia coli], encoded by ppsA (b1702); cofactors: Mg2+; inhibited by 2-oxoglutarate, oxalate, fluoride, phosphoenolpyruvate, oxaloacetate, AMP, ADP, p-hydroxymercuribenzoate; located in cytosol
   enzyme: phosphoenolpyruvate synthetase [Pyrococcus furiosus], encoded by ppsA (PF0043); cofactors: Ca2+
   enzyme: pyruvate, water dikinase, gene not recorded (protein pyruvate, water dikinase monomer)
   follows step 3
6. phosphoenolpyruvate + H2O <=> 2-phospho-D-glycerate (EC 4.2.1.11; 2PGADEHYDRAT-RXN)
   enzyme: phosphoglycerate enolase [Homo sapiens], encoded by ENO2 (P09104), ENO3 (P13929), ENO1 (P06733); located in cytosol
   enzyme: enolase [Pyrococcus furiosus], encoded by eno (PF0215); cofactors: Mn2+, Mg2+; inhibited by citrate (competitive), D-threo-isocitrate
   enzyme: enolase [Saccharomyces cerevisiae], encoded by ENO2 (YHR174W)
   enzyme: enolase, gene not recorded (protein cytosolic enolase); activated by Mg2+; inhibited by diphosphate (competitive), Ni2+ (competitive), 2-phosphoglycolate (competitive), fluoride, Ca2+ (noncompetitive)
   enzyme: enolase, gene not recorded (protein Eno); cofactors: Mg2+; inhibited by phosphate (competitive), fluoride (competitive)
   enzyme: enolase [Hevea brasiliensis], encoded by ENO1 (Q9LEJ0)
   enzyme: enolase [Synechococcus elongatus], encoded by eno (Synpcc7942_0639)
   enzyme: enolase, gene not recorded
   enzyme: phosphopyruvate hydratase [Methanothermobacter thermautotrophicus], encoded by eno (MTH_43)
   enzyme: enolase [Escherichia coli], encoded by eno (b2779); cofactors: Mg2+; inhibited by fluoride; located in cytosol, extracellular space, cytoskeleton
   enzyme: enolase [Streptococcus mutans], encoded by eno (SMU_1247); activated by Mg2+ (allosteric); inhibited by fluoride (competitive), fluoride (noncompetitive), acidulated phosphate fluoride (competitive)
   enzyme: enolase [Mycoplasma pneumoniae], encoded by eno (MPN_606)
   enzyme: enolase [Lactobacillus plantarum], encoded by eno (Q5NJY7)
   enzyme: enolase [Arabidopsis thaliana], encoded by LOC2 (At2g36530); located in cytoplasm
   enzyme: enolase, gene not recorded (protein plastidic enolase); activated by Mg2+; inhibited by Ca2+ (competitive), 2-phosphoglycolate (competitive), diphosphate (competitive), fluoride, Ni2+ (competitive)
   enzyme: enolase [Thermotoga maritima], encoded by eno; located in cytosol
   enzyme: enolase [Methylobacterium extorquens], encoded by eno
   follows step 2
7. 2-phospho-D-glycerate <=> 3-phospho-D-glycerate (EC 5.4.2.12; 3PGAREARR-RXN)
   enzyme: 2,3-bisphosphoglycerate-independent phosphoglycerate mutase [Escherichia coli], encoded by gpmM (b3612); cofactors: Mn2+; located in cytosol
   enzyme: 2,3-bisphosphoglycerate-independent phosphoglycerate mutase [Mycoplasma pneumoniae], encoded by pgmI (MPN_628)
   enzyme: phosphoglycerate mutase [Methanothermobacter thermautotrophicus], encoded by apgM1 (MTH_1591), apgM2 (MTH_418)
   enzyme: 2,3-bisphosphoglycerate-independent phosphoglycerate mutase [Methanocaldococcus jannaschii], encoded by apgM1 (MJ1612); activated by Mg2+ (allosteric)
   enzyme: 2,3-bisphosphoglycerate-dependent phosphoglycerate mutase [Zea mays], encoded by PGAM-i (P30792); located in cytosol
   enzyme: phosphoglycerate mutase [Synechococcus elongatus], encoded by pgam1 (Q31R02)
   enzyme: 2,3-bisphosphoglycerate-independent phosphoglycerate mutase [Pyrococcus furiosus], encoded by pgm
8. 3-phospho-D-glycerate + ATP <=> 3-phospho-D-glyceroyl phosphate + ADP (EC 2.7.2.3; PHOSGLYPHOS-RXN)
   enzyme: phosphoglycerate kinase [Homo sapiens], encoded by PGK2 (P07205); located in cytosol
   enzyme: phosphoglycerate kinase [Escherichia coli], encoded by pgk (b2926); cofactors: Mg2+; located in cytosol
   enzyme: phosphoglycerate kinase [Candida boidinii], encoded by PGK (Q5KTR2)
   enzyme: phosphoglycerate kinase [Thermotoga maritima], encoded by pgk (TM_0689); located in cytosol
   enzyme: 3-phosphoglycerate kinase, gene not recorded (protein cytosolic 3-phosphoglycerate kinase); inhibited by ATP
   enzyme: phosphoglycerate kinase [Mycoplasma pneumoniae], encoded by pgk (MPN_429); located in cytosol
   enzyme: phosphoglycerate kinase [Homo sapiens], encoded by PGK1 (MIG10)
   enzyme: 3-phosphoglycerate kinase [Spinacia oleracea], encoded by PGK1 (P29409); inhibited by ATP; located in chloroplast
   enzyme: phosphoglycerate kinase [Lactobacillus delbrueckii], encoded by pgk (O32756)
   enzyme: phosphoglycerate kinase [Synechocystis sp. PCC 6803], encoded by pgk; located in cytosol
9. H+ + 3-phospho-D-glyceroyl phosphate + NADH <=> D-glyceraldehyde 3-phosphate + phosphate + NAD+ (EC 1.2.1.12; GAPOXNPHOSPHN-RXN)
   enzyme: glyceraldehyde-3-phosphate dehydrogenase [Thermotoga maritima], encoded by gap (TM_0688); inhibited by L-glyceraldehyde 3-phosphate (allosteric), arsenate (allosteric), D-glyceraldehyde 3-phosphate (allosteric); located in cytosol
   enzyme: NAD-dependent glyceraldehyde-3-phosphate dehydrogenase [Pinus sylvestris], encoded by GapCp1 (O65876); located in chloroplast
   enzyme: glyceraldehyde-3-phosphate dehydrogenase [Mycoplasma pneumoniae], encoded by gapA (MPN_430); located in cytosol
   enzyme: glyceraldehyde 3-phosphate dehydrogenase [Arabidopsis thaliana], encoded by GapA-1 (At3g26650)
   enzyme: NAD+-dependent glyceraldehyde-3-phosphate dehydrogenase [Streptococcus mutans], encoded by gapC (Q8DVV3); inhibited by NADH (competitive), β-D-fructose 1,6-bisphosphate (competitive), cyclic-AMP (competitive), AMP (competitive), ADP (competitive), ATP (competitive), phosphoenolpyruvate (noncompetitive)
   enzyme: glyceraldehyde 3-phosphate dehydrogenase [Solanum tuberosum], encoded by GAPC (Q8LK04)
   enzyme: glyceraldehyde-3-phosphate dehydrogenase, gene not recorded (protein GAP)
   enzyme: glyceraldehyde-3-phosphate dehydrogenase [Lactobacillus delbrueckii], encoded by gap (O32755)
   enzyme: glyceraldehyde-3-phosphate dehydrogenase [Escherichia coli], encoded by gapA (b1779); activated by arsenate; inhibited by iodoacetate; located in cytosol
   enzyme: glyceraldehyde 3-phosphate dehydrogenase, gene not recorded (protein glyceraldehyde 3-phosphate dehydrogenase subunit); inhibited by Cu2+, Hg2+, p-chloromercuribenzoate, iodoacetamide
   enzyme: glyceraldehyde-3-phosphate dehydrogenase [Ogataea angusta], encoded by GPD (HPODL_04957)
   enzyme: glyceraldehyde-3-phosphate dehydrogenase [Homo sapiens], encoded by GAPDHS (HSD-35)
   enzyme: NAD-dependent glyceraldehyde-3-phosphate dehydrogenase, gene not recorded; inhibited by NADH (competitive), 2,3-diphospho-D-glycerate (competitive)
   enzyme: glyceraldehyde-3-phosphate dehydrogenase [Homo sapiens], encoded by GAPDH (CDABP0047); located in cytoplasm
   enzyme: glyceraldehyde-3-phosphate dehydrogenase [Bacillus coagulans], encoded by gap
10. glycerone phosphate <=> D-glyceraldehyde 3-phosphate (EC 5.3.1.1; TRIOSEPISOMERIZATION-RXN)
   enzyme: triosephosphate isomerase [Lactococcus lactis], encoded by tpiA (LL1134)
   enzyme: D-glyceraldehyde-3-phosphate aldose-ketose-isomerase [Methanocaldococcus jannaschii], encoded by tpiA (MJ1528)
   enzyme: triosephosphate isomerase [Lactobacillus delbrueckii], encoded by tpiA (O32757)
   enzyme: triose phosphate isomerase, gene not recorded (protein cytosolic triose phosphate isomerase); inhibited by β-D-fructose 1,6-bisphosphate, 2-phosphoglycolate, succinate, ATP, citrate, 2-phospho-D-glycerate (competitive), 2,3-diphospho-D-glycerate (competitive), β-D-glucose 6-phosphate, β-D-fructofuranose 6-phosphate, 3-phospho-D-glycerate (competitive), α-D-glucopyranose 1-phosphate, phosphoenolpyruvate (competitive), chloroacetol-phosphate (irreversible)
   enzyme: triosephosphate isomerase [Methanothermobacter thermautotrophicus], encoded by tpiA (MTH_1041)
   enzyme: triosephosphate isomerase [Thermotoga maritima], encoded by pgk (TM_0689); located in cytosol
   enzyme: triosephosphate isomerase [Synechocystis sp. PCC 6803], encoded by tpiA (Q95554)
   enzyme: triosephosphate isomerase [Homo sapiens], encoded by TPI1 (P60174)
   enzyme: triose phosphate isomerase [Pyrococcus woesei], encoded by tpiA (P62003)
   enzyme: triosephosphate isomerase [Mycoplasma pneumoniae], encoded by tpiA (MPN_629)
   enzyme: triosephosphate isomerase, gene not recorded (protein cytosolic triosephosphate isomerase); inhibited by iodoacetate, arsenate (competitive), 2-phosphoglycolate (competitive), copper sulfate, p-hydroxymercuribenzoate
   enzyme: triose-phosphate isomerase [Arabidopsis thaliana], encoded by CTIMC (At3g55440); inhibited by glutathione disulfide
   enzyme: triosephosphate isomerase, gene not recorded (protein plastidic triosephosphate isomerase); inhibited by p-hydroxymercuribenzoate, copper sulfate, iodoacetate, arsenate (competitive), 2-phospho-D-glycerate (competitive)
   enzyme: triose-phosphate isomerase [Escherichia coli], encoded by tpiA (b3919); inhibited by 2-phosphoglycolate (competitive); located in cytosol
   follows step 11
11. glycerone phosphate + D-glyceraldehyde 3-phosphate <=> β-D-fructose 1,6-bisphosphate (EC 4.1.2.13; F16ALDOLASE-RXN)
   enzyme: fructose-1,6-bisphosphate aldolase, gene not recorded (protein cytosolic fructose-bisphosphate aldolase)
   enzyme: D-fructose-1,6-bisphosphate D-glyceraldehyde-3-phosphate-lyase (glycerone-phosphate-forming) [Methanocaldococcus jannaschii], encoded by MJ1585
   enzyme: fructose-1,6-bisphosphate aldolase, gene not recorded (protein fructose-1,6-bisphosphate aldolase subunit); inhibited by D-ribose 5-phosphate (competitive), AMP (competitive), ADP (competitive), ATP
   enzyme: fructose bisphosphate aldolase, gene not recorded (protein fructose bisphosphate aldolase subunit); inhibited by EDTA
   enzyme: fructose-bisphosphate aldolase [Homo sapiens], encoded by ALDOC (P09972), ALDOA (P04075)
   enzyme: fructose-1,6-bisphosphate aldolase [Spinacia oleracea], encoded by FBA2 (P16096); located in chloroplast
   enzyme: fructose-1,6-bisphosphate aldolase, gene not recorded; activated by D-ribose 5-phosphate; inhibited by L-dehydro-ascorbate, phosphoenolpyruvate, D-gluconate 6-phosphate
   enzyme: fructose-bisphosphate aldolase, gene not recorded
   enzyme: fructose bisphosphate aldolase [Escherichia coli], encoded by fbaA (b2925); cofactors: Zn2+; activated by ammonium, K+; inhibited by Ni2+, EDTA; located in cell wall (sensu Gram-negative Bacteria), inner membrane (sensu Gram-negative Bacteria), cytosol
   enzyme: fructose-1,6-bisphosphate aldolase [Methanocaldococcus jannaschii], encoded by aroA' (MJ0400)
   enzyme: fructose-bisphosphate aldolase, gene not recorded; cofactors: Zn2+
   enzyme: fructose-1,6-bisphosphate aldolase [Spinacia oleracea], encoded by FBA1 (P29356); located in cytosol
   enzyme: fructose-bisphosphate aldolase [Escherichia coli], encoded by fbaB (b2097); activated by citrate; inhibited by borohydride (irreversible); located in cytosol
   enzyme: fructose-1,6-bisphosphate aldolase [Pyrococcus furiosus], encoded by fba (PF1956); activated by citrate
   enzyme: D-fructose 1,6-bisphosphate aldolase, gene not recorded (protein fructose-1,6-biphosphate aldolase); inhibited by glycerone phosphate (competitive)
   enzyme: fructose-bisphosphate aldolase [Mycoplasma pneumoniae], encoded by fba (MPN_025)
   enzyme: fructose-bisphosphate aldolase [Homo sapiens], encoded by ALDOB (P05062); located in cytoplasm
   enzyme: fructose-bisphosphate aldolase [Enterococcus faecalis], encoded by fba
   enzyme: fructose-bisphosphate aldolase [Synechocystis sp. PCC 6803], encoded by fbaA (sll0018), fbaB (slr0943)
   follows step 9
12. β-D-fructose 1,6-bisphosphate + H2O => β-D-fructofuranose 6-phosphate + phosphate (EC 3.1.3.11; F16BDEPHOS-RXN)
   enzyme: fructose-1,6-bisphosphatase [Arabidopsis thaliana], encoded by FINS1 (At1g43670); located in cytoplasm, nucleus
   enzyme: fructose-1,6-bisphosphatase [Escherichia coli], encoded by fbp (b4232); cofactors: Mg2+; activated by sulfate, citrate, phosphoenolpyruvate; inhibited by β-D-glucose 6-phosphate, β-D-fructose 2,6-bisphosphate (competitive), phosphoenolpyruvate, AMP (noncompetitive); located in cytosol
   enzyme: fructose-1,6-bisphosphatase [Homo sapiens], encoded by FBP1 (P09467), FBP2 (O00757)
   enzyme: fructose 1,6-bisphosphatase [Synechocystis sp. PCC 6803], encoded by slr2094; inhibited by AMP
   enzyme: fructose-1,6-bisphosphatase [Escherichia coli], encoded by glpX (b3925); cofactors: Mn2+; activated by phosphoenolpyruvate; inhibited by phosphate (competitive), ADP, Li+; located in cytosol
   enzyme: fructose 1,6-bisphosphatase [Arabidopsis thaliana], encoded by HCEF1 (At3g54050); located in chloroplast stroma, chloroplast
   enzyme: fructose-1,6-biphosphate phosphatase [Escherichia coli], encoded by phoA (b0383); located in periplasm (sensu Gram-negative Bacteria)
   enzyme: fructose 1,6-bisphosphatase [Escherichia coli], encoded by ybhA (b0766); cofactors: Mg2+; located in cytosol
   enzyme: fructose-1,6-bisphosphatase [Escherichia coli], encoded by yggF (b2930); cofactors: Mn2+; activated by L-dithiothreitol; inhibited by phosphate, Li+, potassium chloride, ATP; located in cytosol
   enzyme: fructose 1,6-bisphosphatase [Synechocystis sp. PCC 6803], encoded by fbp (slr0952)
13. β-D-fructofuranose 6-phosphate <=> α-D-glucose 6-phosphate (EC 5.3.1.9; PGLUCISOM-RXN)
   enzyme: phosphoglucose isomerase [Arabidopsis thaliana], encoded by PGI1 (At4g24620); located in plastid
   enzyme: glucose-6-phosphate isomerase [Escherichia coli], encoded by pgi (b4025); inhibited by phosphoenolpyruvate (competitive), D-gluconate 6-phosphate; located in cytosol
   enzyme: phosphohexose isomerase, gene not recorded; inhibited by Hg2+, Ni2+, Sr2+, Zn2+, Cd2+, D-gluconate 6-phosphate (competitive), D-ribulose 5-phosphate (competitive), D-ribose 5-phosphate (competitive)
   enzyme: glucose-6-phosphate isomerase [Saccharomyces cerevisiae], encoded by PGI1 (YBR196C)
   enzyme: glucose-6-phosphate isomerase, gene not recorded (protein cytosolic glucose-6-phosphate isomerase)
   enzyme: glucose-6-phosphate isomerase [Spinacia oleracea], encoded by GPIS; located in cytoplasm
   enzyme: glucose-6-phosphate isomerase [Bifidobacterium bifidum], encoded by pgi
   enzyme: glucose-6-phosphate isomerase [Sulfolobus tokodaii], encoded by ST0242 (STK_02420)
   enzyme: glucose-6-phosphate isomerase [Lactobacillus fermentum], encoded by fruI (Q83XM3)
   enzyme: glucose-6-phosphate isomerase [Lactococcus lactis], encoded by pgi (LL2168)
   enzyme: glucose-6-phosphate isomerase [Homo sapiens], encoded by GPI (P06744)
   enzyme: glucose-6-phosphate isomerase [Mycoplasma pneumoniae], encoded by pgi (MPN_250); located in cytosol
   enzyme: glucose-6-phosphate isomerase [Giardia intestinalis], encoded by GL50803_9115 (E2RTY6)
   enzyme: glucose-6-phosphate isomerase [Pyrococcus furiosus], encoded by pgiA (PF0196)
   enzyme: glucose-6-phosphate isomerase [Thermotoga maritima], encoded by pgi (TM_1385)
   enzyme: glucose-6-phosphate isomerase [Mycobacterium tuberculosis], encoded by pgi (Rv0946c); located in inner membrane (sensu Actinobacteria), cytosol

Genes (76): AT5G09660, mdh, At3G47520, cMDH, MDH1, cmdh, AT1G53240, cyMDH, AT2G22780, MDH2, PEPCK, PCK1, pck, M81055, maeA, MAE1, maeE, maeB, me1, ppsA, ENO2, eno, ENO1, ENO3, LOC2, gpmM, pgmI, apgM1, PGAM-i, apgM2, pgam1, pgm, PGK2, pgk, PGK, PGK1, gap, GapCp1, gapA, GapA-1, gapC, GAPC, GPD, GAPDHS, GAPDH, tpiA, TPI1, CTIMC, MJ1585, ALDOC, FBA2, ALDOA, fbaA, aroA', FBA1, fbaB, fba, ALDOB, FINS1, fbp, FBP1, slr2094, FBP2, glpX, HCEF1, phoA, ybhA, yggF, PGI1, pgi, GPIS, ST0242, fruI, GPI, GL50803_9115, pgiA
